iZ_1308: Oxidative Phosphorylation
Organism: Escherichia coli O157:H7 str. EDL933
52 reactions and 92 genes.

1. ATP synthase (four protons for one ATP) (periplasm), EC 3.6.3.14
   ADP [cytosol] + 4 H+ [periplasm] + Phosphate [cytosol] <=> ATP [cytosol] + H2O [cytosol] + 3 H+ [cytosol]
   Genes: ((atpF [Z5234] and atpE [Z5235] and atpB [Z5236]) and (atpC [Z5229] and atpD [Z5230] and atpG [Z5231] and atpA [Z5232] and atpH [Z5233]) and atpI [Z5238]) or ((atpF [Z5234] and atpE [Z5235] and atpB [Z5236]) and (atpC [Z5229] and atpD [Z5230] and atpG [Z5231] and atpA [Z5232] and atpH [Z5233]))
   MetaNetX MNXR96136

2. Gamma-butyrobetainyl-CoA: carnitine CoA transferase, EC 2.8.3.21
   Gamma-butyrobetainyl-CoA + L-Carnitine <=> L-Carnitinyl-CoA + Gamma-butyrobetaine  (cytosol)
   Genes: caiB [Z0044]
   Rhea 28420, 28418; KEGG R10644; MetaNetX MNXR96894

3. Carnitine-CoA racemase, EC 5.1.1
   L-Carnitinyl-CoA <=> D-carnitinyl-CoA  (cytosol)
   Genes: caiD [Z0042]
   Rhea 30541, 30542; MetaNetX MNXR96896

4. Crotonobetainyl-CoA: carnitine CoA transferase, EC 2.8.3.21
   L-Carnitine + Crotonobetainyl-CoA <=> L-Carnitinyl-CoA + Crotonobetaine  (cytosol)
   Genes: caiB [Z0044]
   Rhea 28527, 28529; KEGG R10643; MetaNetX MNXR96899

5. Carnityl-CoA dehydratse, EC 4.2.1.149
   L-Carnitinyl-CoA <=> Crotonobetainyl-CoA + H2O  (cytosol)
   Genes: caiD [Z0042]
   Rhea 28339, 28341; KEGG R10675; MetaNetX MNXR96900

6. Crotonobetaine-CoA Ligase
   ATP + CoA + Crotonobetaine => ADP + Crotonobetainyl-CoA + Phosphate  (cytosol)
   Genes: caiC [Z0043]
   Rhea 30081, 30079; MetaNetX MNXR96937

7. Carnitine-CoA Ligase
   ATP + CoA + L-Carnitine => ADP + L-Carnitinyl-CoA + Phosphate  (cytosol)
   Genes: caiC [Z0043]
   MetaNetX MNXR96895

8. D-Carnitine-CoA Ligase
   ATP + CoA + D-Carnitine => ADP + D-carnitinyl-CoA + Phosphate  (cytosol)
   Genes: caiC [Z0043]
   Rhea 30544, 30543; MetaNetX MNXR96901

9. Cytochrome oxidase bd (ubiquinol-8: 2 protons) (periplasm)
   2 H+ [cytosol] + 0.5 O2 [cytosol] + Ubiquinol-8 [cytosol] => H2O [cytosol] + 2 H+ [periplasm] + Ubiquinone-8 [cytosol]
   Genes: (appC [Z1395] and appB [Z1396]) or (cydA [Z0900] and cydB [Z0901])
   MetaNetX MNXR97031

10. Cytochrome oxidase bo3 (ubiquinol-8: 4 protons) (periplasm)
   4 H+ [cytosol] + 0.5 O2 [cytosol] + Ubiquinol-8 [cytosol] => H2O [cytosol] + 4 H+ [periplasm] + Ubiquinone-8 [cytosol]
   Genes: cyoD [Z0532] and cyoC [Z0533] and cyoB [Z0534] and cyoA [Z0535]
   MetaNetX MNXR97036

11. Formate dehydrogenase (quinone-8) (periplasm)
   Formate [periplasm] + 2 H+ [cytosol] + Ubiquinone-8 [cytosol] => CO2 [periplasm] + H+ [periplasm] + Ubiquinol-8 [cytosol]
   Genes: (fdoI [Z5434] and fdoH [Z5435] and fdnG [Z2236]) or (fdnG [Z2236] and fdnH [Z2235] and fdnI [Z2234])
   Rhea 29077, 29075; MetaNetX MNXR99478

12. Glucose dehydrogenase (ubiquinone-8 as acceptor) (periplasm)
   D-Glucose [periplasm] + H2O [periplasm] + Ubiquinone-8 [cytosol] => D-Gluconate [periplasm] + H+ [periplasm] + Ubiquinol-8 [cytosol]
   Genes: gcd [Z0134] or yliI [Z1063]
   MetaNetX MNXR100177

13. Glycerol-3-phosphate dehydrogenase (ubiquinone-8)
   Glycerol 3-phosphate + Ubiquinone-8 => Dihydroxyacetone phosphate + Ubiquinol-8  (cytosol)
   Genes: (glpA [Z3499] and glpB [Z3500] and glpC [Z3501]) or glpD [Z4786]
   Rhea 28753, 28752; MetaNetX MNXR99880

14. Hydrogenase (ubiquinone-8: 2 protons) (periplasm)
   Hydrogen [cytosol] + 2 H+ [cytosol] + Ubiquinone-8 [cytosol] => 2 H+ [periplasm] + Ubiquinol-8 [cytosol]
   Genes: (hyaA [Z1389] and hyaB [Z1390] and hyaC [Z1391]) or (hybC [Z4348] and hybB [Z4349] and hybA [Z4350] and Z4351) or (hycG [Z4027] and hycF [Z4028] and hyfG [Z3747] and hycD [Z4030] and hycC [Z4031] and hycB [Z4032])
   Rhea 29062, 29061; MetaNetX MNXR100753

15. L-Lactate dehydrogenase (ubiquinone), EC 1.1.2.3
   L-Lactate + Ubiquinone-8 => Pyruvate + Ubiquinol-8  (cytosol)
   Genes: lldD [Z5032] or (ykgE [Z0384] and ykgF [Z0385] and ykgG [Z0386])
   MetaNetX MNXR101273

16. Pyruvate oxidase
   H2O + Pyruvate + Ubiquinone-8 => Acetate + CO2 + Ubiquinol-8  (cytosol)
   Genes: poxB [Z1105]
   Rhea 29168, 29170; MetaNetX MNXR103067

17. D-lactate dehydrogenase
   D-Lactate + Ubiquinone-8 => Pyruvate + Ubiquinol-8  (cytosol)
   Genes: dld [Z3382]
   Rhea 29081, 29080; MetaNetX MNXR101039

18. Nitrate reductase (Ubiquinol-8) (periplasm)
   2 H+ [cytosol] + Nitrate [cytosol] + Ubiquinol-8 [cytosol] => H2O [cytosol] + 2 H+ [periplasm] + Nitrite [cytosol] + Ubiquinone-8 [cytosol]
   Genes: (narV [Z2247] and narW [Z2246] and narH [Z2002] and narG [Z2001]) or (narG [Z2001] and narH [Z2002] and narJ [Z2003] and narI [Z2004])
   Rhea 29149, 29148; MetaNetX MNXR101986

19. Nitrite Reductase (NADH), EC 1.7.1.4, 1.7.1.15
   5 H+ + 3 NADH + Nitrite => 2 H2O + 3 NAD+ + Ammonium  (cytosol)
   Genes: nirB [Z4726] and nirD [Z4727]
   Rhea 24629, 24628; KEGG R00787; MetaNetX MNXR102062

20. NADH dehydrogenase (ubiquinone-8 & 3 protons) (periplasm), EC 1.6.5.3
   4 H+ [cytosol] + NADH [cytosol] + Ubiquinone-8 [cytosol] => 3 H+ [periplasm] + NAD+ [cytosol] + Ubiquinol-8 [cytosol]
   Genes: nuoN [Z3534] and nuoM [Z3536] and nuoL [Z3537] and nuoK [Z3538] and nuoJ [Z3539] and nuoI [Z3540] and nuoH [Z3541] and nuoG [Z3542] and nuoF [Z3543] and nuoE [Z3544] and nuoC [Z3545] and nuoB [Z3546] and nuoA [Z3547]
   MetaNetX MNXR101864

21. NADH dehydrogenase (ubiquinone-8 )
   H+ + NADH + Ubiquinone-8 => NAD+ + Ubiquinol-8  (cytosol)
   Genes: ndh [Z1748]
   Rhea 29109, 29107; MetaNetX MNXR101872

22. NADPH Quinone Reductase (Ubiquinone-8)
   H+ + NADPH + Ubiquinone-8 => NADP+ + Ubiquinol-8  (cytosol)
   Genes: mdaB [Z4379]
   Rhea 29114, 29112; MetaNetX MNXR101891

23. NAD transhydrogenase, EC 1.6.1.3, 1.6.1.2, 1.6.1.1
   NAD+ + NADPH => NADH + NADP+  (cytosol)
   Genes: udhA [Z5521] or (pntB [Z2597] and pntA [Z2600])
   Rhea 11692, 11695; KEGG R00112; MetaNetX MNXR101898

24. Polyphosphate kinase
   ATP + Diphosphate <=> ADP + Inorganic triphosphate  (cytosol)
   Genes: ppk [Z3764]

25. Polyphosphate kinase
   ATP + Phosphate <=> ADP + Diphosphate  (cytosol)
   Genes: ppk [Z3764]

26. Quinol monooxygenase (Ubiquinol-8)
   2 O2 + Ubiquinol-8 => 2 H+ + 2 Superoxide anion + Ubiquinone-8  (cytosol)
   Genes: ygiN [Z4380]
   Rhea 29176, 29178; MetaNetX MNXR103392

27. Succinate dehydrogenase (irreversible)
   Ubiquinone-8 + Succinate => Fumarate + Ubiquinol-8  (cytosol)
   Genes: sdhC [Z0875] and sdhD [Z0876] and sdhA [Z0877] and sdhB [Z0878]
   Rhea 29190, 29189; MetaNetX MNXR99641

28. NAD(P) transhydrogenase (periplasm), EC 1.6.1.1
   2 H+ [periplasm] + NADH [cytosol] + NADP+ [cytosol] => 2 H+ [cytosol] + NAD+ [cytosol] + NADPH [cytosol]
   Genes: pntB [Z2597] and pntA [Z2600]
   MetaNetX MNXR104805

29. Thioredoxin reductase (NADPH), EC 1.8.1.9, 1.6.4.5
   H+ + NADPH + Oxidized thioredoxin => NADP+ + Reduced thioredoxin  (cytosol)
   Genes: (trxA [Z5291] and trxB [Z1232]) or (trxB [Z1232] and trxC [Z3867])
   KEGG R02016; MetaNetX MNXR104766

30. Cytochrome oxidase bd (menaquinol-8: 2 protons) (periplasm)
   2 H+ [cytosol] + Menaquinol 8 [cytosol] + 0.5 O2 [cytosol] => H2O [cytosol] + 2 H+ [periplasm] + Menaquinone 8 [cytosol]
   Genes: appC [Z1395] and appB [Z1396]
   MetaNetX MNXR97032

31. Formate Dehydrogenase (menaquinone-8) (periplasm)
   Formate [periplasm] + 2 H+ [cytosol] + Menaquinone 8 [cytosol] => CO2 [periplasm] + H+ [periplasm] + Menaquinol 8 [cytosol]
   Genes: (fdnG [Z2236] and fdnH [Z2235] and fdnI [Z2234]) or (fdoI [Z5434] and fdoH [Z5435] and fdnG [Z2236])
   MetaNetX MNXR99480

32. Dimethyl sulfoxide reductase (Menaquinol 8) (periplasm)
   Dimethyl sulfoxide [periplasm] + Menaquinol 8 [cytosol] => Dimethyl sulfide [periplasm] + H2O [periplasm] + Menaquinone 8 [cytosol]
   Genes: bisZ [Z2925] and yecK [Z2926]
   MetaNetX MNXR97530

33. Glycerol-3-phosphate dehydrogenase (menaquinone-8)
   Glycerol 3-phosphate + Menaquinone 8 => Dihydroxyacetone phosphate + Menaquinol 8  (cytosol)
   Genes: glpA [Z3499] and glpB [Z3500] and glpC [Z3501]
   Rhea 29223, 29226; MetaNetX MNXR99881

34. Dimethyl sulfoxide reductase (Menaquinol 8)
   Dimethyl sulfoxide + Menaquinol 8 => Dimethyl sulfide + H2O + Menaquinone 8  (cytosol)
   Genes: dmsA [Z1240] and dmsB [Z1241] and dmsC [Z1242]
   Rhea 29206, 29203; MetaNetX MNXR97529

35. Hydrogenase (menaquinone8: 2 protons) (periplasm)
   Hydrogen [cytosol] + 2 H+ [cytosol] + Menaquinone 8 [cytosol] => 2 H+ [periplasm] + Menaquinol 8 [cytosol]
   Genes: (hyaA [Z1389] and hyaB [Z1390] and hyaC [Z1391]) or (hybC [Z4348] and hybB [Z4349] and hybA [Z4350] and Z4351)
   Rhea 29052, 29051; MetaNetX MNXR100754

36. Nitrate reductase (Menaquinol-8) (periplasm)
   2 H+ [cytosol] + Menaquinol 8 [cytosol] + Nitrate [cytosol] => H2O [cytosol] + 2 H+ [periplasm] + Menaquinone 8 [cytosol] + Nitrite [cytosol]
   Genes: (narV [Z2247] and narW [Z2246] and narH [Z2002] and narG [Z2001]) or (narG [Z2001] and narH [Z2002] and narJ [Z2003] and narI [Z2004])
   Rhea 29141, 29142; MetaNetX MNXR101988

37. L-Lactate dehydrogenase (menaquinone), EC 1.1.2.3
   L-Lactate + Menaquinone 8 => Menaquinol 8 + Pyruvate  (cytosol)
   Genes: lldD [Z5032] or (ykgE [Z0384] and ykgF [Z0385] and ykgG [Z0386])
   MetaNetX MNXR101275

38. Quinol monooxygenase (menaquinol 8)
   Menaquinol 8 + 2 O2 => 2 H+ + Menaquinone 8 + 2 Superoxide anion  (cytosol)
   Genes: ygiN [Z4380]
   Rhea 29186, 29184; MetaNetX MNXR103393

39. NADH dehydrogenase (menaquinone-8 & 0 protons)
   H+ + Menaquinone 8 + NADH => Menaquinol 8 + NAD+  (cytosol)
   Genes: ndh [Z1748]
   Rhea 29243, 29246; MetaNetX MNXR101863

40. Trimethylamine N-oxide reductase (menaquinol 8)
   H+ + Menaquinol 8 + Trimethylamine N-oxide => H2O + Menaquinone 8 + Trimethylamine  (cytosol)
   Genes: dmsA [Z1240] and dmsB [Z1241] and dmsC [Z1242]
   Rhea 29281, 29282; MetaNetX MNXR104878

41. NADH dehydrogenase (menaquinone-8 & 3 protons) (periplasm), EC 1.6.5.3
   4 H+ [cytosol] + Menaquinone 8 [cytosol] + NADH [cytosol] => 3 H+ [periplasm] + Menaquinol 8 [cytosol] + NAD+ [cytosol]
   Genes: nuoN [Z3534] and nuoM [Z3536] and nuoL [Z3537] and nuoK [Z3538] and nuoJ [Z3539] and nuoI [Z3540] and nuoH [Z3541] and nuoG [Z3542] and nuoF [Z3543] and nuoE [Z3544] and nuoC [Z3545] and nuoB [Z3546] and nuoA [Z3547]
   MetaNetX MNXR101865

42. Trimethylamine N-oxide reductase (menaquinol 8) (periplasm)
   H+ [periplasm] + Menaquinol 8 [cytosol] + Trimethylamine N-oxide [periplasm] => H2O [periplasm] + Menaquinone 8 [cytosol] + Trimethylamine [periplasm]
   Genes: (torC [Z1414] and torA [Z1415]) or (bisZ [Z2925] and yecK [Z2926])
   MetaNetX MNXR104879

43. NADPH Quinone Reductase (Menaquinone-8)
   H+ + Menaquinone 8 + NADPH => Menaquinol 8 + NADP+  (cytosol)
   Genes: mdaB [Z4379]
   Rhea 29116, 29115; MetaNetX MNXR101892

44. Dimethyl sulfoxide reductase (Demethylmenaquinol 8)
   2-Demethylmenaquinol 8 + Dimethyl sulfoxide => 2-Demethylmenaquinone 8 + Dimethyl sulfide + H2O  (cytosol)
   Genes: dmsA [Z1240] and dmsB [Z1241] and dmsC [Z1242]
   Rhea 30589, 30587; MetaNetX MNXR97531

45. Glycerol-3-phosphate dehydrogenase (demethylmenaquinone-8), EC 1.1.99.5
   2-Demethylmenaquinone 8 + Glycerol 3-phosphate => 2-Demethylmenaquinol 8 + Dihydroxyacetone phosphate  (cytosol)
   Genes: glpA [Z3499] and glpB [Z3500] and glpC [Z3501]
   MetaNetX MNXR99882

46. Dimethyl sulfoxide reductase (Demethylmenaquinol 8) (periplasm)
   2-Demethylmenaquinol 8 [cytosol] + Dimethyl sulfoxide [periplasm] => 2-Demethylmenaquinone 8 [cytosol] + Dimethyl sulfide [periplasm] + H2O [periplasm]
   Genes: bisZ [Z2925] and yecK [Z2926]
   MetaNetX MNXR97532

47. Hydrogenase (Demethylmenaquinone-8: 2 protons) (periplasm), EC 1.18.99.1
   2-Demethylmenaquinone 8 [cytosol] + Hydrogen [cytosol] + 2 H+ [cytosol] => 2-Demethylmenaquinol 8 [cytosol] + 2 H+ [periplasm]
   Genes: (hyaA [Z1389] and hyaB [Z1390] and hyaC [Z1391]) or (hybC [Z4348] and hybB [Z4349] and hybA [Z4350] and Z4351)
   MetaNetX MNXR100755

48. Trimethylamine N-oxide reductase (demethylmenaquinol 8)
   2-Demethylmenaquinol 8 + H+ + Trimethylamine N-oxide => 2-Demethylmenaquinone 8 + H2O + Trimethylamine  (cytosol)
   Genes: dmsA [Z1240] and dmsB [Z1241] and dmsC [Z1242]
   Rhea 30583, 30586; MetaNetX MNXR104880

49. NADH dehydrogenase (demethylmenaquinone-8 & 3 protons) (periplasm), EC 1.6.5.3
   2-Demethylmenaquinone 8 [cytosol] + 4 H+ [cytosol] + NADH [cytosol] => 2-Demethylmenaquinol 8 [cytosol] + 3 H+ [periplasm] + NAD+ [cytosol]
   Genes: nuoN [Z3534] and nuoM [Z3536] and nuoL [Z3537] and nuoK [Z3538] and nuoJ [Z3539] and nuoI [Z3540] and nuoH [Z3541] and nuoG [Z3542] and nuoF [Z3543] and nuoE [Z3544] and nuoC [Z3545] and nuoB [Z3546] and nuoA [Z3547]
   MetaNetX MNXR101866

50. Trimethylamine N-oxide reductase (demethylmenaquinol 8) (periplasm)
   2-Demethylmenaquinol 8 [cytosol] + H+ [periplasm] + Trimethylamine N-oxide [periplasm] => 2-Demethylmenaquinone 8 [cytosol] + H2O [periplasm] + Trimethylamine [periplasm]
   Genes: (torC [Z1414] and torA [Z1415]) or (bisZ [Z2925] and yecK [Z2926])
   MetaNetX MNXR104881

51. NADH dehydrogenase (demethylmenaquinone-8 & 0 protons)
   2-Demethylmenaquinone 8 + H+ + NADH => 2-Demethylmenaquinol 8 + NAD+  (cytosol)
   Genes: ndh [Z1748]
   Rhea 30509, 30510; MetaNetX MNXR101876

52. NADPH Quinone Reductase (2-Demethylmenaquinone-8)
   2-Demethylmenaquinone 8 + H+ + NADPH => 2-Demethylmenaquinol 8 + NADP+  (cytosol)
   Genes: mdaB [Z4379]
   Rhea 30511, 30513; MetaNetX MNXR101893

Genes: atpF, atpE, atpB, atpC, atpD, atpG, atpA, atpH, atpI, caiB, caiC, caiD, appC, appB, cydA, cydB, cyoD, cyoC, cyoB, cyoA, bisZ, yecK, dmsA, dmsB, dmsC, fdoI, fdoH, fdnG, fdnH, fdnI, gcd, yliI, glpA, glpB, glpC, glpD, hyaA, hyaB, hyaC, hybC, hybB, hybA, Z4351, hycG, hycF, hyfG, hycD, hycC, hycB, lldD, ykgE, ykgF, ykgG, dld, narV, narW, narH, narG, narJ, narI, ndh, nuoN, nuoM, nuoL, nuoK, nuoJ, nuoI, nuoH, nuoG, nuoF, nuoE, nuoC, nuoB, nuoA, nirB, nirD, mdaB, udhA, pntB, pntA, ppk, poxB, ygiN, sdhC, sdhD, sdhA, sdhB, torC, torA, trxA, trxB, trxC